Reaction: (S)-malate + ATP + CoA = ADP + (S)-malyl-CoA + phosphate
Mass and charge balanced.
Compounds:
- (S)-malate (MNXM1107192; chebi:15589), C4H4O5, charge -2, SMILES O=C([O-])C[C@H](O)C(=O)[O-]
- ATP (MNXM3; chebi:30616), C10H12N5O13P3, charge -4, SMILES NC1=NC=NC2=C1N=CN2[C@@H]1O[C@H](COP(=O)([O-])OP(=O)([O-])OP(=O)([O-])[O-])[C@@H](O)[C@H]1O
- CoA (MNXM727276; chebi:57287), C21H32N7O16P3S, charge -4, SMILES CC(C)(COP(=O)([O-])OP(=O)([O-])OC[C@H]1O[C@@H](N2C=NC3=C2N=CN=C3N)[C@H](O)[C@@H]1OP(=O)([O-])[O-])[C@@H](O)C(=O)NCCC(=O)NCCS
- ADP (MNXM40333; chebi:456216), C10H12N5O10P2, charge -3, SMILES NC1=NC=NC2=C1N=CN2[C@@H]1O[C@H](COP(=O)([O-])OP(=O)([O-])[O-])[C@@H](O)[C@H]1O
- (S)-malyl-CoA (MNXM730062; chebi:57317), C25H35N7O20P3S, charge -5, SMILES CC(C)(COP(=O)([O-])OP(=O)([O-])OC[C@H]1O[C@@H](N2C=NC3=C2N=CN=C3N)[C@H](O)[C@@H]1OP(=O)([O-])[O-])[C@@H](O)C(=O)NCCC(=O)NCCSC(=O)C[C@H](O)C(=O)[O-]
- phosphate (MNXM9; chebi:43474), HO4P, charge -2, SMILES [H]OP(=O)([O-])[O-]

The same reaction in each source database:
- KEGG: ATP + (S)-Malate + CoA <=> ADP + Orthophosphate + L-Malyl-CoA
- MetaCyc: (S)-malate + coenzyme A + ATP <=> phosphate + (S)-malyl-CoA + ADP
- Rhea: (S)-malate + ATP + CoA = (S)-malyl-CoA + ADP + phosphate
- ModelSEED: ATP + CoA + L-Malate = ADP + Phosphate + Malyl-CoA

Names: (S)-malate:CoA ligase (ADP-forming); (S)-Malate:CoA ligase (ADP-forming); R01256; malate thiokinase; malate-CoA ligase; malate:CoA ligase (ADP-forming); malyl coenzyme A synthetase; malyl-CoA synthetase; malate--CoA ligase
EC numbers: 6.2.1.9 (malate--CoA ligase)
Source identifiers: KEGG R01256, MetaCyc MALATE--COA-LIGASE-RXN, Rhea 26193, ModelSEED rxn00934
MetaNetX MNXR106887
